Ornithine carbamoyltransferase (gene ARGF, UniProt A5UMK3, HMDBP12463); also called OTCase

Organism: Methanobrevibacter smithii ATCC 35061
EC: 2.1.3.3
Specific function: Reversibly catalyzes the transfer of the carbamoyl group from carbamoyl phosphate (CP) to the N(epsilon) atom of ornithine (ORN) to produce L-citrulline.
Domains: OTCace (PF00185), OTCace_N (PF02729)

Associated metabolites:
Carbamoyl

Pathways:
Arginine biosynthesis (map00220); Biosynthesis of amino acids (map01230); Biosynthesis of secondary metabolites (map01110); L-arginine biosynthesis

Gene Ontology:
Biological process: arginine biosynthetic process
Cellular component: cytoplasm
Molecular function: amino acid binding; ornithine carbamoyltransferase activity

References:
PMID 17563350